EC 3.6.1.1, inorganic diphosphatase (SABIO-RK enzyme)
Other names: diphosphate phosphohydrolase
Class: Hydrolases > Acting on acid anhydrides > In phosphorous-containing anhydrides

Reactions measured:
- H2O + Diphosphate <-> 2 Phosphate
- H2O + Bis-Tris-propane diphosphate <-> Phosphate + Bis-Tris-propane phosphate
- H2O + 3',5'-Cyclic AMP <-> AMP